Level of organisation: Tissue
Organ: embryo
Component: process embryo development (GO:0009790), action abnormal
Upstream events: Inhibition, Wnt pathway
Downstream events: Reproductive failure

Name: Defect of Embryogenesis
Key event 1295, AOP-Wiki

Part of:
- Activation of c-Jun N-terminal kinase (JNK) and Forkhead box O (FOXO) and reduction of WNT pathways leading to reproductive failure: Integrated multi-OMICS approach for AOP building (AOP 210, as key event)